Pyridoxal 5'-phosphate biosynthesis in Roseiflexus castenholzii (strain DSM 13941 / HLO8)

Class: Cofactor biosynthesis

Member: Pyridoxal 5'-phosphate synthase subunit PdxS, gene pdxS (Rcas_3724), UniProt A7NQB8, EC 4.3.3.6
  aldehydo-D-ribose 5-phosphate + D-glyceraldehyde 3-phosphate + L-glutamine = pyridoxal 5'-phosphate + L-glutamate + phosphate + 3 H2O + H(+) [RHEA:31507]
  Evidence for the pathway: by sequence model
Member: Pyridoxal 5'-phosphate synthase subunit PdxT, gene pdxT (Rcas_3723), UniProt A7NQB7, EC 4.3.3.6, 3.5.1.2
  aldehydo-D-ribose 5-phosphate + D-glyceraldehyde 3-phosphate + L-glutamine = pyridoxal 5'-phosphate + L-glutamate + phosphate + 3 H2O + H(+) [RHEA:31507]
  L-glutamine + H2O = L-glutamate + NH4(+) [RHEA:15889]
  Function: Catalyzes the hydrolysis of glutamine to glutamate and ammonia as part of the biosynthesis of pyridoxal 5'-phosphate. The resulting ammonia molecule is channeled to the active site of PdxS.
  Evidence for the pathway: by sequence model
